Complex: Low affinity betaine ABC transporter complex
Organism: Escherichia coli K-12
Complex Portal accession: CPX-4449
Also called: YehZYXW complex
Assembly: Heteropentamer

Low-affinity betaine transporter. Member of the ATP-binding cassette (ABC) superfamily of transporters, prokaryote-type (PK-type) subfamily.

Properties: ATP-binding cassette (ABC) transporters are integral membrane proteins that actively transport molecules across the lipid membrane against a concentration gradient, using the energy derived from the hydrolysis of ATP. ABC transporters are composed of two transmembrane domains (TMDs) which are the integral membrane proteins and two nucleotide binding domain (NBDs) proteins associated with the TMDs on one side of the membrane. The TMDs form the transport channel and consist of several membrane-spanning alpha-helices. The NBDs bind and hydrolyse ATP. ATP binding induces conformational changes in the NBDs, forcing them into closer contact and forming the characteristic nucleotide sandwich dimer. This then causes a conformational change in the TMDs which results in the opening of the transport channel. The PK-type ABC transporters are importers that require additional periplasmic binding proteins to recruit substrates from the extracellular space and deliver them to the core transporter. Typically each component in PK-type ABC transporters is a separate protein, arising from an individual gene in an operon coding for the complete transporter.

Gene Ontology: membrane (GO:0016020); ATPase activity (GO:0016887); amino-acid betaine transport (GO:0015838); ATP binding (GO:0005524); amino-acid betaine transmembrane transporter activity (GO:0015199); ATP-binding cassette (ABC) transporter complex, substrate-binding subunit-containing (GO:0055052)

Components:
1. yehW (Glycine betaine uptake system permease protein YehW, UniProt P33359), 1 copy
2. yehX (Glycine betaine uptake system ATP-binding protein YehX, UniProt P33360), 2 copies
3. yehY (Glycine betaine uptake system permease protein YehY, UniProt P33361), 1 copy
4. yehZ (Glycine betaine-binding protein YehZ, UniProt P33362), 1 copy

Ligands: Amino-acid betaine (CHEBI:22860)
EC: 7.4.2
Rhea reactions: RHEA:32783
Evidence: biological system reconstruction evidence based on inference from background scientific knowledge used in manual assertion (ECO:0005547)
References: PMID 26325238, PMID 18634750